Malathion
Oncorhynchus kisutch, Comparative Toxicogenomics Database, MeSH D008294

Malathion results in decreased expression of mRNA:
- AK6, CALCA, CGRRF1, DNM1L, ENPEP, HES1, ITGA4, JUN, LBR, MTOR, MYST2, NFKB2, PAIP2, POLR2H, PTGES3, QTRT2, SOD2, TAP2, TPMT, XIRP1, ZCWPW2, ZIC5 (PMID 26494550)

Malathion results in decreased activity of protein:
- ACHE (PMID 19337507)

Malathion results in increased expression of mRNA:
- HSP90AA1 (PMID 26494550)

Interactions in context:
- Carbaryl promotes the reaction [Malathion results in decreased activity of ACHE protein] (PMID 19337507)
- Carbofuran promotes the reaction [Malathion results in decreased activity of ACHE protein] (PMID 19337507)
- Chlorpyrifos promotes the reaction [Malathion results in decreased activity of ACHE protein] (PMID 19337507)
- Diazinon promotes the reaction [Malathion results in decreased activity of ACHE protein] (PMID 19337507)
- Malathion promotes the reaction [Carbofuran results in decreased activity of ACHE protein] (PMID 19337507)
- Malathion promotes the reaction [Chlorpyrifos results in decreased activity of ACHE protein] (PMID 19337507)
- Malathion promotes the reaction [Diazinon results in decreased activity of ACHE protein] (PMID 19337507)
- Malathion results in increased activity of [Carbaryl results in decreased activity of ACHE protein] (PMID 19337507)
- [Malathion co-treated with Chlorpyrifos] results in decreased expression of AK6 mRNA (PMID 26494550)
- [Malathion co-treated with Chlorpyrifos] results in decreased expression of CGRRF1 mRNA (PMID 26494550)
- [Malathion co-treated with Chlorpyrifos] results in decreased expression of CYP1A1 mRNA (PMID 26494550)
- [Malathion co-treated with Chlorpyrifos] results in decreased expression of DNM1L mRNA (PMID 26494550)
- [Malathion co-treated with Chlorpyrifos] results in decreased expression of EIF4A3 mRNA (PMID 26494550)
- [Malathion co-treated with Chlorpyrifos] results in decreased expression of MXRA8 mRNA (PMID 26494550)
- [Malathion co-treated with Chlorpyrifos] results in increased expression of NFKB2 mRNA (PMID 26494550)
- [Malathion co-treated with Chlorpyrifos] results in decreased expression of PAIP2 mRNA (PMID 26494550)
- [Malathion co-treated with Chlorpyrifos] results in decreased expression of POLR2H mRNA (PMID 26494550)
- [Malathion co-treated with Chlorpyrifos] results in decreased expression of PRSS27 mRNA (PMID 26494550)
- [Malathion co-treated with Chlorpyrifos] results in decreased expression of PTGES3 mRNA (PMID 26494550)
- [Malathion co-treated with Chlorpyrifos] results in decreased expression of PYGM mRNA (PMID 26494550)
- [Malathion co-treated with Chlorpyrifos] results in decreased expression of SOD2 mRNA (PMID 26494550)
- [Malathion co-treated with Chlorpyrifos] results in decreased expression of SSR4 mRNA (PMID 26494550)
- [Malathion co-treated with Chlorpyrifos] results in decreased expression of TPMT mRNA (PMID 26494550)

Effects on cell and tissue processes:
- [Malathion co-treated with Chlorpyrifos] results in decreased aerobic respiration, in Olfactory Receptor Neurons, Mitochondria (PMID 26494550)
- [Malathion co-treated with Chlorpyrifos] results in decreased olfactory learning, in Olfactory Receptor Neurons (PMID 26494550)
